# PHF13
Organism: Homo sapiens
Identifier: Q86YI8
Protein name: PHD finger protein 13

Regulation collected from pathway and interaction resources:
- AR (Androgen receptor) regulates transcription of PHF13 [HTRIdb; PMID 20610535]
- E2F1 (Transcription factor E2F1) regulates transcription of PHF13 [HOCOMOCO, PAZAR, DoRothEA confidence C; PMID 21310950]
- ESR2 (Estrogen receptor beta) regulates transcription of PHF13 [PAZAR; PMID 21235772]
- SMARCA4 (SWI/SNF-related matrix-associated actin-dependent regulator of chromatin subfamily A member 4) regulates transcription of PHF13 [PAZAR; PMID 19505939]

Intercellular roles and location: intracellular